terpendole I (cpd32299) in ModelSEED biochemistry

formula C27H35NO5, charge 0, mass 453.577; SMILES CC(C)(O)[C@H]1O[C@H]2CC[C@]3(C)[C@@]4(C)c5[nH]c6ccccc6c5C[C@@H]4CC[C@@]3(O)C23OC3C1O; InChIKey AKOANWZRKXOJTC-ZXERXDGWSA-N

MetaCyc CPD-17196

Formed in:
- 2 O2 + 2 Reduced flavin + terpendole B <=> 2 H2O + 2 H+ + 2 Flavin + terpendole I (rxn41449)
Consumed in:
- DMAPP + terpendole I <=> PPi + terpendole J (rxn45382)
- 2 DMAPP + terpendole I => 2 PPi + 20,21-diprenylterpendole I (rxn47343)